Automatic matches of the figure's words to Homo sapiens gene names (unchecked): CLOCK, ME1, KDM5A, ME2, KDM5B, ASH1L, KAT6A, PRDM8, PRDM16, SIRT1, EZH1, SIRT2, EZH2, SIRT6, HDAC1, HDAC2, NSD2, ME3

Caption: Epigenetics of aging. The “epigenetic clock”, a biomedical measure of aging, primarily includes DNA methylation and histone modification status. During both cellular and systemic aging, epigenetic age increases. The epigenetic clock can be reversed by calorie restriction, mitochondrial activation, reprogramming, and extracellular vesicles. The section on histone modifications partially references the pathway and diagram of cell signaling technology (CST), and mainly lists histone modifications related to aging and regulatory kinases related to histone modifications. Ac, histone acetylation; me, histone methylation.
Paper: New Insights into the Genetics and Epigenetics of Aging Plasticity. Jie Zhang, et al. Genes (Basel). 2023 Feb;14(2):329. PMC9956228, F2
Pathway figure: New Insights into the Genetics and Epigenetics of Aging Plasticity
